Regulon: ModE regulon
Organism: Geobacter lovleyi SZ
Source: RegPrecise 3
Regulator type: Transcription factor
Regulation mode: repressor (activator)
Size: 6 genes in 1 operons
Method: comparative genomics reconstruction; positions are relative to the first gene's start codon
Biological process: Molybdenum homeostasis
Effector: Molybdate
Regulator family: ModE
Regulator locus tag: Glov_0447
Regulog: ModE - Desulfuromonadales

Regulated operons:
Operon modE-modD-modA-modA-modB-modC
  Site: AAGCGTTATTTAGATCTATACATAACGTCA at -97 (score 5.7)
  modE (Glov_0447): Molybdate-responsive transcriptional regulator ModE
  modD (Glov_0448): Molybdenum transport system protein ModD
  modA (Glov_0449): Molybdenum ABC transporter, periplasmic molybdenum-binding protein ModA (TC 3.A.1.8.1)
  modA (Glov_0450): Molybdenum ABC transporter, periplasmic molybdenum-binding protein ModA (TC 3.A.1.8.1)
  modB (Glov_0451): Molybdenum transport system permease protein ModB (TC 3.A.1.8.1)
  modC (Glov_0452): Molybdenum transport ATP-binding protein ModC (TC 3.A.1.8.1)
